Organism: Homo sapiens

Regulation collected from pathway and interaction resources:
- FOXP3 (Forkhead box protein P3) regulates transcription of [this gene product] [HTRIdb; PMID 20554955]
- HIF1A (Hypoxia-inducible factor 1-alpha) regulates transcription of [this gene product] [HOCOMOCO, HTRIdb, PAZAR, DoRothEA confidence C; PMID 19828020]
- hsa-miR-133a-3p targets the mRNA of [this gene product] [miRTarBase; PMID 23154637]

Intercellular roles and location: intracellular, receptor, transmembrane

Target: VKORC1
Identifier: Q9BQB6
Protein name: Vitamin K epoxide reductase complex subunit 1